Rbmxl1: innate immunity interactions
Curated in InnateDB. Organism: Mus musculus.

Eed interacts with Rbmxl1 (physical association). coimmunoprecipitation, stem cell, embryo, PMID 24457600; affinity chromatography technology, PMID 24457600